Pathway: acetyl-CoA biosynthesis
Organism: Erwinia tasmaniensis (strain DSM 17950 / CFBP 7177 / CIP 109463 / NCPPB 4357 / Et1/99)

Class: Metabolic intermediate biosynthesis

Sub-pathway: acetyl-CoA from acetate
Step 1 of 2: Acetate kinase, gene ackA (ETA_11940), UniProt B2VIP6, EC 2.7.2.1
  acetate + ATP = acetyl phosphate + ADP [RHEA:11352]
  Cofactors: Mg(2+), Mn(2+)
  Location: Cytoplasm
  Function: Catalyzes the formation of acetyl phosphate from acetate and ATP. Can also catalyze the reverse reaction.
  Evidence for the pathway: by sequence model
